RNF149
Type: protein
Organism: Homo sapiens
Identifier: Q8NC42
Protein name: E3 ubiquitin-protein ligase RNF149

Curated causal relations that act on it:
Ub:E2 (complex: E2 conjugating enzyme, Ubiquitin) up-regulates the activity of RNF149 by ubiquitination.
  Evidence (PMID 34199813; Homo sapiens): The ubiquitination process is mediated sequentially by three classes of enzymes consisting of a Ub-activating enzyme E1, a Ub-conjugating enzyme E2, and a Ub ligase E3. Ub is first activated by E1 in an adenosine 5′-triphosphate (ATP)-dependent manner t